ITGB6: pathway-derived functional interactions
Reactome functional interaction network. Organism: Homo sapiens.

ITGB6 acts on [catalysis, same complex] FYN.
ITGB6 is acted on by [catalysis, same complex, shared input] PTK2, PTK2B.
ITGB6 is functionally linked, without direction, to [same complex, shared input] ACTB, ACTBL2, ACTG1, ACTN1, ACTN2, ACTN4, CAV1, COL10A1, COL11A1, COL11A2, COL12A1, COL13A1, COL14A1, COL15A1, COL16A1, COL17A1, COL1A1, COL1A2, COL20A1, COL27A1, COL2A1, COL3A1, COL4A1, COL4A2, COL4A3, COL4A4, COL4A5, COL4A6, COL5A1, COL5A2, COL5A3, COL6A1, COL6A2, COL6A3, COL8A1, COL8A2, COL9A1, COL9A2, COL9A3, FBN1, FLNA, FLNB, FN1, LAMA1, LAMA2, LAMA3, LAMA4, LAMA5, LAMB1, LAMB2, LAMB3, LAMB4, LAMC1, LAMC2, LAMC3, LTBP1, NTN4, TGFB1, TGFB3, TNC, VCL, VTN.
ITGB6 is functionally linked, without direction, to [same complex] DMBT1, ITGA1, ITGA10, ITGA11, ITGA2, ITGA2B, ITGA3, ITGA4, ITGA5, ITGA6, ITGA7, ITGA8, ITGA9, ITGAD, ITGAE, ITGAL, ITGAM, ITGAV, ITGAX.
ITGB6 is functionally linked, without direction, to [shared input] LIMS1, PARVA, PARVB.